A pathway in Caenorhabditis elegans.

Steps of the pathway (the order is not curated; it follows the arrows of the diagram):
1. lin-4 RNA inhibits LIN-14
2. lin-4 RNA inhibits LIN-28
3. LIN-14 leads to L1
4. LIN-14 leads to LIN-28
5. LIN-28 leads to LIN-14
6. LIN-28 inhibits let-7 RNA
7. let-7 RNA inhibits LIN-41
8. let-7 RNA inhibits HBL-1
9. LIN-41 inhibits LIN-29
10. LIN-29 inhibits L4
11. LIN-29 leads to ADULT
12. HBL-1 inhibits let-7 RNA
13. HBL-1 inhibits LIN-29
14. LIN-46 inhibits HBL-1
15. HBL-1 leads to L2
16. HBL-1 inhibits L3
17. LIN-66 inhibits LIN-28
18. mir-48 inhibits LIN-28
19. DAF-12 inhibits LIN-28
20. DAF-12 leads to mir-241
21. mir-241 inhibits HBL-1

Also drawn, without a connecting line: mir-84

Gene products (13): lin-4, lin-66, lin-14, lin-28, mir-48, mir-241, mir-84, daf-12, let-7, lin-46, hbl-1, lin-41, lin-29

This is the pathway: Heterochronic gene regulation of development
Caenorhabditis elegans pathway, WikiPathways WP2227
Classified as: signaling pathway pertinent to development; signaling pathway

The heterochronic pathway, regulating larval development in Caenorhabditis elegans, is shown. Caenorhabditis elegans is a good model for studying heterochronic genes,due to its invariant cell lineages.

Heterochronic is associated with the development of cells or tissues at a "different" time relative to other developmental events. Changes in developmental timing are thought to be a driving force of morphological evolution. 

Regulatory relationships shown here are supported by genetic data, but not all are direct.  Lin-42 is not shown, as its complex expression pattern and genetic interactions suggest that it acts at multiple steps through out the pathways, making its precise placement difficult. In the absence of ligand DAF-12 represses let-7 family miRNAs.

Arrows indicate activation - Bars indicate repression.

Diagram labels: C. elegans Larval Stages
References:
- Moss EG (2007) Heterochronic genes and the nature of developmental time. Curr Biol. PMID 17550772
- Abbott AL (2003) Heterochronic genes. Curr Biol. PMID 14588255
- Resnick TD et al. (2010) miRNAs give worms the time of their lives: small RNAs and temporal control in Caenorhabditis elegans. Dev Dyn. PMID 20232378